MNXR170854: pectate disaccharide-lyase

Reaction: [(1->4)-alpha-D-galacturonosyl](n) (MNXM1088916) = [(1->4)-alpha-D-galacturonosyl](n-2) (MNXM1088933) + 4-(4-Deoxy-alpha-D-gluc-4-enuronosyl)-D-galacturonate (MNXM2081)
Not balanced or not checked.
Compounds:
- [(1->4)-alpha-D-galacturonosyl](n) (MNXM1088916; rheaP:14570)
- [(1->4)-alpha-D-galacturonosyl](n-2) (MNXM1088933; rheaP:14734)
- 4-(4-Deoxy-alpha-D-gluc-4-enuronosyl)-D-galacturonate (MNXM2081; keggC:C06118), C12H16O12, charge 0, SMILES O=C(O)C1=C[C@H](O)[C@@H](O)[C@@H](O[C@@H]2[C@H](O)[C@@H](O)[C@H](O)O[C@@H]2C(=O)O)O1
EC numbers: 4.2.2.9 (pectate disaccharide-lyase)

The same reaction in each source database:
- Rhea 57104: [(1->4)-alpha-D-galacturonosyl](n) = 4-(4-deoxy-alpha-D-galact-4-enuronosyl)-D-galacturonate + [(1->4)-alpha-D-galacturonosyl](n-2)
